Pathway figure: How ERF5 and ERF6 regulate leaf growth and stress defense under osmotic stress
Paper: ETHYLENE RESPONSE FACTOR6 Acts as a Central Regulator of Leaf Growth under Water-Limiting Conditions in Arabidopsis. Marieke Dubois, et al. Plant Physiol. 2013 May;162(1):319-332. PMC3641212, F6
Possible Homo sapiens genes, matched automatically to the figure's text: ACACA, ST3GAL4, HBS1L, ACACB

Caption: How ERF5 and ERF6 regulate leaf growth and stress defense under osmotic stress. A, Immediately upon exposure to osmotic stress, accumulates in the actively growing leaves, where it is converted to ethylene. Ethylene further activates the signaling pathway involving MPK3 and MPK6. These kinases phosphorylate the basal amount of ERF5 and ERF6 proteins present in the cell prior to stress exposure. The activated ERF5 and ERF6 then execute their dual functions: on the one hand, the activation of the stress defense transcriptional cascade with direct transcriptional activation of WRKY33, STZ, and MYB51, and on the other hand, the activation of leaf growth inhibition. This occurs through the transcriptional activation of the gene encoding the GA-inactivating enzyme GA2-OX6, thereby decreasing the bioactive GA concentration and stabilizing the DELLA proteins. B, In accordance with the model presented in A, ERF6 transcript levels and stress-mediated activity inversely correlate with leaf growth (for discussion, see text). Bar = 1 cm. [See online article for color version of this figure.]
